EC 3.1.8.1: aryldialkylphosphatase (BRENDA) (part 26 of 28)
Reaction: An aryl dialkyl phosphate + H2O = dialkyl phosphate + an aryl alcohol

Names used:
- also EC 3.1.8.1; Homo sapiens [Ng 2001]
- cf. EC 3.1.1.81; Oryctolagus cuniculus [Blaha-Nelson 2017]
- cf. EC 3.1.8.2; Brevundimonas diminuta, Homo sapiens [Goldsmith 2016, Aggarwal 2016]
- cf. EC 3.1.8.2 and EC 3.1.1.81; Homo sapiens [Tripathy 2017]
- the enzyme belongs to the the serum paraoxonase PON family, family member overview; Homo sapiens [Harel 2004]
- A7Q26_23485; Sphingobium sp. TCM1 [Bigley 2018]
- aminopeptidase P; Escherichia coli [Hsu 2008]
- AMPP; Escherichia coli [Hsu 2008]
- aryldialkylphosphatase; Rattus norvegicus, Saccharolobus solfataricus [Farid 2008, Restaino 2017]
- arylesterase; Homo sapiens [Aslan 2008]
- bacterial phosphotriesterase; Agrobacterium tumefaciens [Jackson 2008]
- DFPase; Loligo vulgaris [Blum 2006]
- diisopropyl fluorophosphatase; Loligo vulgaris [Blum 2006]
- G3C9 rePON1; Oryctolagus cuniculus [Le 2015]
- h-PON1; Homo sapiens [Tripathy 2017, Bajaj 2015, Yun 2017]
- HAD; Sphingobium sp. TCM1 [Bigley 2018, Bigley 2019]
- haloalkylphosphorus hydrolase; Sphingobium sp. TCM1 [Bigley 2019]
- haloalkylphosphorus hydrolase (UniProt); Sphingobium sp. TCM1 [Bigley 2018]
- HDL-associated esterase/lactonase paraoxonase 1; Homo sapiens [Pasca 2010]
- HDL-PON1; Mus musculus, Homo sapiens [James 2004]
- high activity paraoxonase (i.e. type B paraoxonase); Homo sapiens [Smolen 1991]
- high-density lipoprotein-associated esterase/lactonase; Homo sapiens [Pasca 2010]
- human paraoxonase 1; Homo sapiens [Bajaj 2015, Yun 2017]
- HuPON1; Homo sapiens [Yeung 2004]
- inner membrane protein YiaH; Escherichia coli K-12 [Cho 2004]
- lactonase SsoPox; Saccharolobus solfataricus [Jacquet 2017]
- lactonase/phosphotriesterase; Saccharolobus solfataricus [Del Giudice 2016]
- low activity paraoxonase (i.e. type A paraoxonase); Homo sapiens [Smolen 1991]
- methyl parathion hydrolase; Plesiomonas sp., Stenotrophomonas sp. YC-1 [Fu 2004, Zuo 2015]
- Mph; Plesiomonas sp., Stenotrophomonas sp. YC-1 [Fu 2004, Zuo 2015]
- mPHP; Mycobacterium tuberculosis [Zhang 2019]
- OP hydrolase; Brevundimonas diminuta, Flavobacterium sp. [Reeves 2008, Lu 2010]
- OP-hydrolase; Homo sapiens [Renault 2010]
- OP-hydrolyzing enzyme; Brevundimonas diminuta [Goldsmith 2016]
- opd; Brevundimonas diminuta, Sphingobium fuliginis, Flavobacterium sp. MTCC 2495 [Goldsmith 2016, Nakayama 2016, Falahati-Pour 2016, Gudla 2019, Santillan 2016a, Parthasarathy 2016, Santillan 2016b]
- OpdA; Agrobacterium tumefaciens [Jackson 2005, Jackson 2006, Jackson 2008, Jackson 2014, Ashani 2016]
- OpdD; Latilactobacillus sakei [Haque 2018]
- OPH; Homo sapiens, Escherichia coli K-12, Brevundimonas diminuta, Purpureocillium lilacinum, Escherichia coli, Pseudomonas putida, Flavobacterium sp., Sphingobium fuliginis, Flavobacterium sp. MTCC 2495 [Soukharev 2004, Cho 2004, Grimsley 2005, Herkenhoff 2004, Liu 2004, Cho 2006, Walker 2007, Efremenko 2006, Votchitseva 2006a, Walker 2002, Forrest 2006, Votchitseva 2006b, Chungjatupornchai 2008, Reeves 2008, Schofield 2010, Lu 2010, Lyagin 2016, Nakayama 2016, Falahati-Pour 2016, Gudla 2019, Parthasarathy 2016, Farnoosh 2016]
- OPHC2; Pseudomonas oleovorans [Chu 2006, Gotthard 2013]
- organophosphate hydrolase; Brevundimonas diminuta, Pseudomonas putida, Flavobacterium sp., Saccharolobus solfataricus, Lucilia cuprina, Sphingobium fuliginis [Efremenko 2006, Votchitseva 2006a, Walker 2002, Votchitseva 2006b, Lu 2010, Ng 2010, Hiblot 2012b, Mabbitt 2016, Del Giudice 2016, Gudla 2019, Parthasarathy 2016]
- organophosphorous hydrolase; Homo sapiens [Forrest 2006]
- organophosphorus hydrolase; Homo sapiens, Escherichia coli K-12, Brevundimonas diminuta, Pseudomonas putida, Escherichia coli, Pseudomonas oleovorans, Flavobacterium sp., Latilactobacillus sakei, Sphingobium fuliginis, Flavobacterium sp. MTCC 2495 [Soukharev 2004, Cho 2004, Grimsley 2005, Herkenhoff 2004, Lei 2005, Cho 2006, Walker 2007, Chu 2006, Chungjatupornchai 2008, Reeves 2008, Schofield 2010, Gotthard 2013, Haque 2018, Lyagin 2016, Nakayama 2016, Falahati-Pour 2016, Farnoosh 2016]
- organophosphorus pesticide hydrolase; Purpureocillium lilacinum [Liu 2004]
- organophosphorus-hydrolyzing enzyme; Brevundimonas diminuta [Goldsmith 2016]
- paraoxonase; Homo sapiens, Rattus norvegicus, Mus musculus, synthetic construct, Saccharolobus solfataricus [Gan 1991, Smolen 1991, Nishio 1997, Rodrigo 1999, Soukharev 2004, Sinan 2006a, Bergmeier 2004, Costa 2005a, Muacevic-Katanec 2007, Rochu 2007a, Sinan 2006b, Kanamori-Kataoka 2009, Blum 2008, Schulpis 2008, Marsillach 2008, Liu 2008, Pasca 2010, Popa 2009, Ashani 2010, Gencer 2009, Renault 2010, Camuzcuoglu 2009b, Ng 2010, Ashani 2016, Millenson 2017]
- paraoxonase 1; Homo sapiens, Bos taurus, Mus musculus, Oryctolagus cuniculus [Briseno-Roa 2006, Miyamoto 2005, Sumegova 2006, Santanam 2007, Can Demirdoegen 2008, Yeung 2007, Park 2006, Efrat 2009, Kotur-Stevuljevic 2008, Garces 2008, Kotani 2008, van den Berg 2008, Rock 2008, Pasca 2010, Aksoy 2009, Jaichander 2008, Stevens 2008, Hu 2009, Richter 2009, Nguyen 2009, Samra 2010, Abulimite 2015, Tripathy 2017, Ponce-Ruiz 2017, Le 2015]
- paraoxonase 1; further papers [Blaha-Nelson 2017, Zhang 2018a, Aggarwal 2016, Bajaj 2015, Yun 2017, Zhang 2018b]
- paraoxonase 1 (enzyme with three activities, which are paraoxonase, arylesterase and diazoxonase); Homo sapiens [Yildiz 2008]
- paraoxonase 1A; Homo sapiens [Brushia 2001]
- paraoxonase 3; Rattus norvegicus [Rodrigo 2003]
- paraoxonase-1; Mus musculus, Homo sapiens [James 2004, Aslan 2008, Rochu 2007a, Catano 2006, Abd-Allah 2008, Alici 2008, Barim 2009, Camuzcuoglu 2009a, Parker-Katiraee 2008, Stoltz 2008, Otto 2010, Ekinci 2009, Fairchild 2011]
- paraoxonase-1 (exhibits multiple enzyme activities including organophosphate esterase, carboxyl esterase, lactonase, and phospholipase A2 activity); Rattus norvegicus [Farid 2008]
- paraoxonase-2; Homo sapiens [Ng 2001]
- paraoxonase1; Homo sapiens [Saruhan 2007]
- parathion hydrolase; Flavobacterium sp., Pseudomonas sp., Brevundimonas diminuta [Chungjatupornchai 2008, Ashani 2016, Santillan 2016a, Santillan 2016b]
- parathion hydrolase (UniProt); Sphingobium fuliginis [Nakayama 2016, Gudla 2019]

References:
[Gan 1991] Gan, K.N.; Smolen, A.; Eckerson, H.W.; La Du, B.N. Purification of human serum paraoxonase/arylesterase. Evidence for one esterase catalyzing both activities (1991), Drug Metab. Dispos., 19, 100-106.
[Smolen 1991] Smolen, A.; Eckerson, H.W.; Gan, K.N.; Hailat, N.; La Du, B.N. Characteristics of the genetically determined allozymic forms of human serum paraoxonase/arylesterase (1991), Drug Metab. Dispos., 19, 107-112.
[Nishio 1997] Nishio, E.; Watanabe, Y. Cigarette smoke extract inhibits plasma paraoxonase activity by modification of the enzyme s free thiols (1997), Biochem. Biophys. Res. Commun., 236, 289-293.
[Rodrigo 1999] Rodrigo, L.; Gil, F.; Hernandez, A.F.; Pla, A. Identification of two rat liver proteins with paraoxonase activity: biochemical evidence for the identity of paraoxonase and arylesterase (1999), Chem. Biol. Interact., 119-120, 263-275.
[Ng 2001] Ng, C.J.; Wadleigh, D.J.; Gangopadhyay, A.; Hama, S.; Grijalva, V.R.; Navab, M.; Fogelman, A.M.; Reddy, S.T. Paraoxonase-2 is a ubiquitously expressed protein with antioxidant properties and is capable of preventing cell-mediated oxidative modification of low density lipoprotein (2001), J. Biol. Chem., 276, 44444-44449.
[Rodrigo 2003] Rodrigo, L.; Gil, F.; Hernandez, A.F.; Lopez, O.; Pla, A. Identification of paraoxonase 3 in rat liver microsomes: purification and biochemical properties (2003), Biochem. J., 376, 261-268.
[Brushia 2001] Brushia, R.J.; Forte, T.M.; Oda, M.N.; La Du, B.N.; Bielicki, J.K. Baculovirus-mediated expression and purification of human serum paraoxonase 1A (2001), J. Lipid Res., 42, 951-958.
[Soukharev 2004] Soukharev, S.; Hammond, D.J. A fluorogenic substrate for detection of organophosphatase activity (2004), Anal. Biochem., 327, 140-148.
[Cho 2004] Cho, C.M.; Mulchandani, A.; Chen, W. Altering the substrate specificity of organophosphorus hydrolase for enhanced hydrolysis of chlorpyrifos (2004), Appl. Environ. Microbiol., 70, 4681-4685.
[Grimsley 2005] Grimsley, J.K.; Calamini, B.; Wild, J.R.; Mesecar, A.D. Structural and mutational studies of organophosphorus hydrolase reveal a cryptic and functional allosteric-binding site (2005), Arch. Biochem. Biophys., 442, 169-179.
[Herkenhoff 2004] Herkenhoff, S.; Szinicz, L.; Rastogi, V.K.; Cheng, T.C.; DeFrank, J.J.; Worek, F. Effect of organophosphorus hydrolysing enzymes on obidoxime-induced reactivation of organophosphate-inhibited human acetylcholinesterase (2004), Arch. Toxicol., 78, 338-343.
[Sinan 2006a] Sinan, S.; Kockar, F.; Gencer, N.; Yildirim, H.; Arslan, O. Amphenicol and macrolide derived antibiotics inhibit paraoxonase enzyme activity in human serum and human hepatoma cells (HepG2) in vitro (2006), Biochemistry (Moscow), 71, 46-50.
[Yeung 2004] Yeung, D.T.; Josse, D.; Nicholson, J.D.; Khanal, A.; McAndrew, C.W.; Bahnson, B.J.; Lenz, D.E.; Cerasoli, D.M. Structure/function analyses of human serum paraoxonase (HuPON1) mutants designed from a DFPase-like homology model (2004), Biochim. Biophys. Acta, 1702, 67-77.
[Lei 2005] Lei, Y.; Mulchandani, A.; Chen, W. Improved degradation of organophosphorus nerve agents and p-nitrophenol by Pseudomonas putida JS444 with surface-expressed organophosphorus hydrolase (2005), Biotechnol. Prog., 21, 678-681.
[Bergmeier 2004] Bergmeier, C.; Siekmeier, R.; Gross, W. Distribution spectrum of paraoxonase activity in HDL fractions (2004), Clin. Chem., 50, 2309-2315.
[Costa 2005a] Costa, L.G.; Cole, T.B.; Vitalone, A.; Furlong, C.E. Measurement of paraoxonase (PON1) status as a potential biomarker of susceptibility to organophosphate toxicity (2005), Clin. Chim. Acta, 352, 37-47.
[Liu 2004] Liu, Y.H.; Liu, Y.; Chen, Z.S.; Lian, J.; Huang, X.; Chung, Y.C. Purification and characterization of a novel organophosphorus pesticide hydrolase from Penicillium lilacinum BP303 (2004), Enzyme Microb. Technol., 34, 297-303.
[James 2004] James, R.W.; Deakin, S.P. The importance of high-density lipoproteins for paraoxonase-1 secretion, stability, and activity (2004), Free Radic. Biol. Med., 37, 1986-1994.
[Briseno-Roa 2006] Briseno-Roa, L.; Hill, J.; Notman, S.; Sellers, D.; Smith, A.P.; Timperley, C.M.; Wetherell, J.; Williams, N.H.; Williams, G.R.; Fersht, A.R.; Griffiths, A.D. Analogues with fluorescent leaving groups for screening and selection of enzymes that efficiently hydrolyze organophosphorus nerve agents (2006), J. Med. Chem., 49, 246-255.
[Miyamoto 2005] Miyamoto, T.; Takahashi, Y.; Oohashi, T.; Sato, K.; Oikawa, S. Bovine paraoxonase 1 activities in serum and distribution in lipoproteins (2005), J. Vet. Med. Sci., 67, 243-248.
[Harel 2004] Harel, M.; Aharoni, A.; Gaidukov, L.; Brumshtein, B.; Khersonsky, O.; Meged, R.; Dvir, H.; Ravelli, R.B.G.; McCarthy, A.; Toker, L.; Silman, I.; Sussman, J.L.; Tawfik, D.S. Structure and evolution of the serum paraoxonase family of detoxifying and anti-atherosclerotic enzymes (2004), Nat. Struct. Mol. Biol., 11, 412-419.
[Jackson 2005] Jackson, C.J.; Liu, J.W.; Coote, M.L.; Ollis, D.L. The effects of substrate orientation on the mechanism of a phosphotriesterase (2005), Org. Biomol. Chem., 3, 4343-4350.
[Cho 2006] Cho, C.M.H.; Mulchandani, A.; Chen, W. Functional analysis of organophosphorus hydrolase variants with high degradation activity towards organophosphate pesticides (2006), Protein Eng. Des. Sel., 19, 99-105.
[Fu 2004] Fu, G.; Cui, Z.; Huang, T.; Li, S. Expression, purification, and characterization of a novel methyl parathion hydrolase (2004), Protein Expr. Purif., 36, 170-176.
[Sumegova 2006] Sumegova, K.; Blazicek, P.; Waczulikova, I.; Zitnanova, I.; Durackova, Z. Activity of paraoxonase 1 (PON1) and its relationship to markers of lipoprotein oxidation in healthy Slovaks (2006), Acta Biochim. Pol., 53, 783-787.
[Walker 2007] Walker, J.P.; Kimble, K.W.; Asher, S.A. Photonic crystal sensor for organophosphate nerve agents utilizing the organophosphorus hydrolase enzyme (2007), Anal. Bioanal. Chem., 389, 2115-2124.
[Saruhan 2007] Saruhan, E.; Olgun, A.; Oztuerk, K.; Akman, S.; Erbil, M.K. Age-related paraoxonase activity changes in Turkish population (2007), Ann. N. Y. Acad. Sci., 1100, 218-222.
[Efremenko 2006] Efremenko, E.; Votchitseva, Y.; Plieva, F.; Galaev, I.; Mattiasson, B. Purification of His6-organophosphate hydrolase using monolithic supermacroporous polyacrylamide cryogels developed for immobilized metal affinity chromatography (2006), Appl. Microbiol. Biotechnol., 70, 558-563.
[Muacevic-Katanec 2007] Muacevic-Katanec, D.; Bradamante, V.; Poljicanin, T.; Reiner, Z.; Babic, Z.; Simeon-Rudolf, V.; Katanec, D. Clinical study on the effect of simvastatin on paraoxonase activity (2007), Arzneimittelforschung, 57, 647-653.
[Santanam 2007] Santanam, N.; Parthasarathy, S. Aspirin is a substrate for paraoxonase-like activity: implications in atherosclerosis (2007), Atherosclerosis, 191, 272-275.
[Aslan 2008] Aslan, M.; Nazligul, Y.; Horoz, M.; Bolukbas, C.; Bolukbas, F.F.; Gur, M.; Celik, H.; Erel, O. Serum paraoxonase-1 activity in Helicobacter pylori infected subjects (2008), Atherosclerosis, 196, 270-274.
[Jackson 2006] Jackson, C.J.; Carr, P.D.; Kim, H.K.; Liu, J.W.; Herrald, P.; Mitic, N.; Schenk, G.; Smith, C.A.; Ollis, D.L. Anomalous scattering analysis of Agrobacterium radiobacter phosphotriesterase: the prominent role of iron in the heterobinuclear active site (2006), Biochem. J., 397, 501-508.
[Rochu 2007a] Rochu, D.; Chabriere, E.; Renault, F.; Elias, M.; Clery-Barraud, C.; Masson, P. Stabilization of the active form(s) of human paraoxonase by human phosphate-binding protein (2007), Biochem. Soc. Trans., 35, 1616-1620.
[Votchitseva 2006a] Votchitseva, Y.A.; Efremenko, E.N.; Aliev, T.K.; Varfolomeyev, S.D. Properties of hexahistidine-tagged organophosphate hydrolase (2006), Biochemistry (Moscow), 71, 167-172.
[Sinan 2006b] Sinan, S.; Kockar, F.; Arslan, O. Novel purification strategy for human PON1 and inhibition of the activity by cephalosporin and aminoglikozide derived antibiotics (2006), Biochimie, 88, 565-574.
[Walker 2002] Walker, A.W.; Keasling, J.D. Metabolic engineering of Pseudomonas putida for the utilization of parathion as a carbon and energy source. (2002), Biotechnol. Bioeng., 78, 715-721.
[Forrest 2006] Forrest, S.R.; Elmore, B.B.; Palmer, J.D. Activity and lifetime of organophosphorous hydrolase (OPH) immobilized using layer-by-layer nano self-assembly on silicon microchannels (2006), Catal. Today, 120, 30-34.
[Can Demirdoegen 2008] Can Demirdoegen, B.; Tuerkanoglu, A.; Bek, S.; Sanisoglu, Y.; Demirkaya, S.; Vural, O.; Arinc, E.; Adali, O. Paraoxonase/arylesterase ratio, PON1 192Q/R polymorphism and PON1 status are associated with increased risk of ischemic stroke (2008), Clin. Biochem., 41, 1-9.
[Catano 2006] Catano, H.C.; Cueva, J.L.; Cardenas, A.M.; Izaguirre, V.; Zavaleta, A.I.; Carranza, E.; Hernandez, A.F. Distribution of paraoxonase-1 gene polymorphisms and enzyme activity in a Peruvian population (2006), Environ. Mol. Mutagen., 47, 699-706.
[Yeung 2007] Yeung, D.T.; Smith, J.R.; Sweeney, R.E.; Lenz, D.E.; Cerasoli, D.M. Direct detection of stereospecific soman hydrolysis by wild-type human serum paraoxonase (2007), FEBS J., 274, 1183-1191.
[Blum 2006] Blum, M.M.; Loehr, F.; Richardt, A.; Rueterjans, H.; Chen, J.C. Binding of a designed substrate analogue to diisopropyl fluorophosphatase: implications for the phosphotriesterase mechanism (2006), J. Am. Chem. Soc., 128, 12750-12757.
[Jackson 2008] Jackson, C.J.; Foo, J.L.; Kim, H.K.; Carr, P.D.; Liu, J.W.; Salem, G.; Ollis, D.L. In crystallo capture of a Michaelis complex and product-binding modes of a bacterial phosphotriesterase (2008), J. Mol. Biol., 375, 1189-1196.
[Park 2006] Park, C.H.; Nguyen, S.D.; Kim, M.R.; Jeong, T.S.; Sok, D.E. Differential effect of lysophospholipids on activities of human plasma paraoxonase1, either soluble or lipid-bound (2006), Lipids, 41, 371-380.
[Chu 2006] Chu, X.Y.; Wu, N.F.; Deng, M.J.; Tian, J.; Yao, B.; Fan, Y.L. Expression of organophosphorus hydrolase OPHC2 in Pichia pastoris: purification and characterization (2006), Protein Expr. Purif., 49, 9-14.
[Votchitseva 2006b] Votchitseva, Y.A.; Efremenko, E.N.; Varfolomeyev, S.D. Insertion of an unnatural amino acid into the protein structure: preparation and properties of 3-fluorotyrosine-containing organophosphate hydrolase (2006), Russ. Chem. Bull., 55, 369-374.
[Farid 2008] Farid, A.S.; Nakahara, K.; Murakami, N.; Hayashi, T.; Horii, Y. Decreased serum paraoxonase-1 activity during intestinal nematode (Nippostrongylus brasiliensis) infection in rats (2008), Am. J. Trop. Med. Hyg., 78, 770-776.
[Kanamori-Kataoka 2009] Kanamori-Kataoka, M.; Seto, Y. Paraoxonase activity against nerve gases measured by capillary electrophoresis and characterization of human serum paraoxonase (PON1) polymorphism in the coding region (Q192R) (2009), Anal. Biochem., 385, 94-100.
[Abd-Allah 2008] Abd-Allah, G.M.; Mariee, A.D. Nitrite-mediated inactivation of human plasma paraoxonase-1: possible beneficial effect of aromatic amino acids (2008), Appl. Biochem. Biotechnol., 150, 281-288.
[Efrat 2009] Efrat, M.; Rosenblat, M.; Mahmood, S.; Vaya, J.; Aviram, M. Di-oleoyl phosphatidylcholine (PC-18:1) stimulates paraoxonase 1 (PON1) enzymatic and biological activities: in vitro and in vivo studies (2009), Atherosclerosis, 202, 461-469.
[Blum 2008] Blum, M.M.; Timperley, C.M.; Williams, G.R.; Thiermann, H.; Worek, F. Inhibitory potency against human acetylcholinesterase and enzymatic hydrolysis of fluorogenic nerve agent mimics by human paraoxonase 1 and squid diisopropyl fluorophosphatase (2008), Biochemistry, 47, 5216-5224.
[Kotur-Stevuljevic 2008] Kotur-Stevuljevic, J.; Spasic, S.; Jelic-Ivanovic, Z.; Spasojevic-Kalimanovska, V.; Stefanovic, A.; Vujovic, A.; Memon, L.; Kalimanovska-Ostric, D. PON1 status is influenced by oxidative stress and inflammation in coronary heart disease patients (2008), Clin. Biochem., 41, 1067-1073.
[Alici 2008] Alici, H.A.; Ekinci, D.; Beydemir, S. Intravenous anesthetics inhibit human paraoxonase-1 (PON1) activity in vitro and in vivo (2008), Clin. Biochem., 41, 1384-1390.
[Schulpis 2008] Schulpis, K.H.; Barzeliotou, A.; Papadakis, M.; Rodolakis, A.; Antsaklis, A.; Papassotiriou, I.; Vlachos, G.D. Maternal chronic hepatitis B virus is implicated with low neonatal paraoxonase/arylesterase activities (2008), Clin. Biochem., 41, 282-287.
[Yildiz 2008] Yildiz, A.; Gur, M.; Demirbag, R.; Yilmaz, R.; Akyol, S.; Aslan, M.; Erel, O. Paraoxonase and arylesterase activities in untreated dipper and non-dipper hypertensive patients (2008), Clin. Biochem., 41, 779-784.
[Barim 2009] Barim, A.O.; Aydin, S.; Colak, R.; Dag, E.; Deniz, O.; Sahin, I. Ghrelin, paraoxonase and arylesterase levels in depressive patients before and after citalopram treatment (2009), Clin. Biochem., 42, 1076-1081.
[Garces 2008] Garces, C.; Lopez-Simon, L.; Rubio, R.; Benavente, M.; Cano, B.; Ortega, H.; de Oya, M. High-density lipoprotein cholesterol and paraoxonase 1 (PON1) genetics and serum PON1 activity in prepubertal children in Spain (2008), Clin. Chem. Lab. Med., 46, 809-813.
[Kotani 2008] Kotani, K.; Kimura, S.; Tsuzaki, K.; Sakane, N.; Komada, I.; Schulze, J.; Gugliucci, A. Reduced paraoxonase 1/arylesterase activity and its post-therapeutic increase in obstructive sleep apnea syndrome: A preliminary study (2008), Clin. Chim. Acta, 395, 184-185.
[van den Berg 2008] van den Berg, S.W.; Jansen, E.H.; Kruijshoop, M.; Beekhof, P.K.; Blaak, E.; van der Kallen, C.J.; van Greevenbroek, M.M.; Feskens, E.J. Paraoxonase 1 phenotype distribution and activity differs in subjects with newly diagnosed Type 2 diabetes (the CODAM Study) (2008), Diabet. Med., 25, 186-193.
[Marsillach 2008] Marsillach, J.; Mackness, B.; Mackness, M.; Riu, F.; Beltran, R.; Joven, J.; Camps, J. Immunohistochemical analysis of paraoxonases-1, 2, and 3 expression in normal mouse tissues (2008), Free Radic. Biol. Med., 45, 146-157.
[Liu 2008] Liu, Y.; Mackness, B.; Mackness, M. Comparison of the ability of paraoxonases 1 and 3 to attenuate the in vitro oxidation of low-density lipoprotein and reduce macrophage oxidative stress (2008), Free Radic. Biol. Med., 45, 743-748.
[Camuzcuoglu 2009a] Camuzcuoglu, H.; Arioz, D.T.; Toy, H.; Kurt, S.; Celik, H.; Erel, O. Serum paraoxonase and arylesterase activities in patients with epithelial ovarian cancer (2009), Gynecol. Oncol., 112, 481-485.
[Parker-Katiraee 2008] Parker-Katiraee, L.; Bousiaki, E.; Monk, D.; Moore, G.E.; Nakabayashi, K.; Scherer, S.W. Dynamic variation in allele-specific gene expression of Paraoxonase-1 in murine and human tissues (2008), Hum. Mol. Genet., 17, 3263-3270.
[Rock 2008] Rock, W.; Rosenblat, M.; Miller-Lotan, R.; Levy, A.P.; Elias, M.; Aviram, M. Consumption of wonderful variety pomegranate juice and extract by diabetic patients increases paraoxonase 1 association with high-density lipoprotein and stimulates its catalytic activities (2008), J. Agric. Food Chem., 56, 8704-8713.
[Pasca 2010] Pasca, S.P.; Dronca, E.; Nemes, B.; Kaucsar, T.; Endreffy, E.; Iftene, F.; Benga, I.; Cornean, R.; Dronca, M. Paraoxonase 1 activities and polymorphisms in autism spectrum disorders (2010), J. Cell. Mol. Med., 14, 600-607.
[Stoltz 2008] Stoltz, D.A.; Ozer, E.A.; Taft, P.J.; Barry, M.; Liu, L.; Kiss, P.J.; Moninger, T.O.; Parsek, M.R.; Zabner, J. Drosophila are protected from Pseudomonas aeruginosa lethality by transgenic expression of paraoxonase-1 (2008), J. Clin. Invest., 118, 3123-3131.
[Aksoy 2009] Aksoy, H.; Aksoy, A.N.; Ozkan, A.; Polat, H. Serum lipid profile, oxidative status, and paraoxonase 1 activity in hyperemesis gravidarum (2009), J. Clin. Lab. Anal., 23, 105-109.
[Jaichander 2008] Jaichander, P.; Selvarajan, K.; Garelnabi, M.; Parthasarathy, S. Induction of paraoxonase 1 and apolipoprotein A-I gene expression by aspirin (2008), J. Lipid Res., 49, 2142-2148.
[Chungjatupornchai 2008] Chungjatupornchai, W.; Fa-Aroonsawat, S. Biodegradation of organophosphate pesticide using recombinant Cyanobacteria with surface- and intracellular-expressed organophosphorus hydrolase (2008), J. Microbiol. Biotechnol., 18, 946-951.
[Stevens 2008] Stevens, R.C.; Suzuki, S.M.; Cole, T.B.; Park, S.S.; Richter, R.J.; Furlong, C.E. Engineered recombinant human paraoxonase 1 (rHuPON1) purified from Escherichia coli protects against organophosphate poisoning (2008), Proc. Natl. Acad. Sci. USA, 105, 12780-12784.
[Reeves 2008] Reeves, T.E.; Wales, M.E.; Grimsley, J.K.; Li, P.; Cerasoli, D.M.; Wild, J.R. Balancing the stability and the catalytic specificities of OP hydrolases with enhanced V-agent activities (2008), Protein Eng. Des. Sel., 21, 405-412.
[Hu 2009] Hu, X.; Jiang, X.; Lenz, D.E.; Cerasoli, D.M.; Wallqvist, A. In silico analyses of substrate interactions with human serum paraoxonase 1 (2009), Proteins, 75, 486-498.
[Richter 2009] Richter, R.J.; Jarvik, G.P.; Furlong, C.E. Paraoxonase 1 (PON1) status and substrate hydrolysis (2009), Toxicol. Appl. Pharmacol., 235, 1-9.
[Hsu 2008] Hsu, Y.T.; Su, C.Y.; Du, H.C.; Jao, S.C.; Li, W.S. Evaluation of organophosphorus chemicals-degrading enzymes: a comparison of Escherichia coli and human cytosolic aminopeptidase P (2008), Chem. Biodivers., 5, 1401-1411.
[Nguyen 2009] Nguyen, S.D.; Hung, N.D.; Cheon-Ho, P.; Ree, K.M.; Dai-Eun, S. Oxidative inactivation of lactonase activity of purified human paraoxonase 1 (PON1) (2009), Biochim. Biophys. Acta, 1790, 155-160.
[Popa 2009] Popa, C.; van Tits, L.J.; Barrera, P.; Lemmers, H.L.; van den Hoogen, F.H.; van Riel, P.L.; Radstake, T.R.; Netea, M.G.; Roest, M.; Stalenhoef, A.F. Anti-inflammatory therapy with tumour necrosis factor alpha inhibitors improves high-density lipoprotein cholesterol antioxidative capacity in rheumatoid arthritis patients (2009), Ann. Rheum. Dis., 68, 868-872.
[Samra 2010] Samra, Z.Q.; Shabir, S.; Rehmat, Z.; Zaman, M.; Nazir, A.; Dar, N.; Athar, M.A. Synthesis of cholesterol-conjugated magnetic nanoparticles for purification of human paraoxonase 1 (2010), Appl. Biochem. Biotechnol., 162, 671-686.
[Ashani 2010] Ashani, Y.; Gupta, R.D.; Goldsmith, M.; Silman, I.; Sussman, J.L.; Tawfik, D.S.; Leader, H. Stereo-specific synthesis of analogs of nerve agents and their utilization for selection and characterization of paraoxonase (PON1) catalytic scavengers (2010), Chem. Biol. Interact., 187, 362-369.
[Otto 2010] Otto, T.C.; Kasten, S.A.; Kovaleva, E.; Liu, Z.; Buchman, G.; Tolosa, M.; Davis, D.; Smith, J.R.; Balcerzak, R.; Lenz, D.E.; Cerasoli, D.M. Purification and characterization of functional human paraoxonase-1 expressed in Trichoplusia ni larvae (2010), Chem. Biol. Interact., 187, 388-392.
[Gencer 2009] Gencer, N.; Arslan, O. Purification human PON1Q192 and PON1R192 isoenzymes by hydrophobic interaction chromatography and investigation of the inhibition by metals (2009), J. Chromatogr. B, 877, 134-140.
[Renault 2010] Renault, F.; Carus, T.; Clery-Barraud, C.; Elias, M.; Chabriere, E.; Masson, P.; Rochu, D. Integrative analytical approach by capillary electrophoresis and kinetics under high pressure optimized for deciphering intrinsic and extrinsic cofactors that modulate activity and stability of human paraoxonase (PON1) (2010), J. Chromatogr. B, 878, 1346-1355.
[Ekinci 2009] Ekinci, D.; Beydemir, S. Effect of some analgesics on paraoxonase-1 purified from human serum (2009), J. Enzyme Inhib. Med. Chem., 24, 1034-1039.
[Fairchild 2011] Fairchild, S.Z.; Peterson, M.W.; Hamza, A.; Zhan, C.G.; Cerasoli, D.M.; Chang, W.E. Computational characterization of how the VX nerve agent binds human serum paraoxonase 1 (2011), J. Mol. Model., 17, 97-109.
[Camuzcuoglu 2009b] Camuzcuoglu, H.; Toy, H.; Cakir, H.; Celik, H.; Erel, O. Decreased paraoxonase and arylesterase activities in the pathogenesis of future atherosclerotic heart disease in women with gestational diabetes mellitus (2009), J. Womens Health (Larchmt), 18, 1435-1439.
[Schofield 2010] Schofield, D.A.; Dinovo, A.A. Generation of a mutagenized organophosphorus hydrolase for the biodegradation of the organophosphate pesticides malathion and demeton-S (2010), J. Appl. Microbiol., 109, 548-557.
[Lu 2010] Lu, H.; Wheeldon, I.; Banta, S. Catalytic biomaterials: Engineering organophosphate hydrolase to form self-assembling enzymatic hydrogels (2010), Protein Eng. Des. Sel., 23, 559-566.
[Ng 2010] Ng, F.S.; Wright, D.M.; Seah, S.Y. Characterization of a phosphotriesterase-like lactonase from Sulfolobus solfataricus and its immobilization for disruption of quorum sensing (2010), Appl. Environ. Microbiol., 77, 1181-1186.
[Hiblot 2012b] Hiblot, J.; Gotthard, G.; Chabriere, E.; Elias, M. Characterisation of the organophosphate hydrolase catalytic activity of SsoPox (2012), Sci. Rep., 2, 779.
[Gotthard 2013] Gotthard, G.; Hiblot, J.; Gonzalez, D.; Chabriere, E.; Elias, M. Crystallization and preliminary X-ray diffraction analysis of the organophosphorus hydrolase OPHC2 from Pseudomonas pseudoalcaligenes (2013), Acta Crystallogr. Sect. F, 69, 73-76.
[Jackson 2014] Jackson, C.J.; Carville, A.; Ward, J.; Mansfield, K.; Ollis, D.L.; Khurana, T.; Bird, S.B. Use of OpdA, an organophosphorus (OP) hydrolase, prevents lethality in an African green monkey model of acute OP poisoning (2014), Toxicology, 317, 1-5.
[Restaino 2017] Restaino, O.F.; Borzacchiello, M.G.; Scognamiglio, I.; Porzio, E.; Manco, G., Fedele, L., Donatiello, C., De Rosa, M.; Schiraldi, C. Boosted large-scale production and purification of a thermostable archaeal phosphotriesterase-like lactonase for organophosphate decontamination (2017), J. Ind. Microbiol. Biotechnol., 44, 363-375.
[Abulimite 2015] Abulimite, Z.; Mu, X.; Xiao, S.; Liu, M.; Li, Q.; Chen, G. New chemiluminescent substrates of paraoxonase 1 with improved specificity synthesis and properties (2015), Appl. Biochem. Biotechnol., 176, 301-316 .
[Tripathy 2017] Tripathy, R.K.; Aggarwal, G.; Bajaj, P.; Kathuria, D.; Bharatam, P.V.; Pande, A.H. Towards understanding the catalytic mechanism of human paraoxonase 1 experimental and in silico mutagenesis studies (2017), Appl. Biochem. Biotechnol., 182, 1642-1662 .
[Haque 2018] Haque, M.; Hong, S.; Hwang, C.; Kim, S.; Cho, K. Cloning of an organophosphorus hydrolase (opdD) gene of Lactobacillus sakei WCP904 isolated from chlorpyrifos-impregnated kimchi and hydrolysis activities of its gene product for organophosphorus pesticides (2018), Appl. Biol. Chem., 61, 643-651 .
[Lyagin 2016] Lyagin, I.V.; Andrianova, M.S.; Efremenko, E.N. Extensive hydrolysis of phosphonates as unexpected behaviour of the known His6-organophosphorus hydrolase (2016), Appl. Microbiol. Biotechnol., 100, 5829-5838 .
[Goldsmith 2016] Goldsmith, M.; Eckstein, S.; Ashani, Y.; Greisen, P.; Leader, H.; Sussman, J.L.; Aggarwal, N.; Ovchinnikov, S.; Tawfik, D.S.; Baker, D.; Thiermann, H.; Worek, F. Catalytic efficiencies of directly evolved phosphotriesterase variants with structurally different organophosphorus compounds in vitro (2016), Arch. Toxicol., 90, 2711-2724 .
[Zhang 2019] Zhang, L.; Wang, H.; Liu, X.; Zhou, W.; Rao, Z. The crystal structure of the phosphotriesterase from M. tuberculosis, another member of phosphotriesterase-like lactonase family (2019), Biochem. Biophys. Res. Commun., 510, 224-229 .
[Mabbitt 2016] Mabbitt, P.D.; Correy, G.J.; Meirelles, T.; Fraser, N.J.; Coote, M.L.; Jackson, C.J. Conformational disorganization within the active site of a recently evolved organophosphate hydrolase limits its catalytic efficiency (2016), Biochemistry, 55, 1408-1417 .
[Bigley 2018] Bigley, A.N.; Narindoshvili, T.; Xiang, D.F.; Raushel, F.M. Multiple reaction products from the hydrolysis of chiral and prochiral organophosphate substrates by the phosphotriesterase from Sphingobium sp. TCM1 (2018), Biochemistry, 57, 1842-1846 .
[Bigley 2019] Bigley, A.N.; Xiang, D.F.; Narindoshvili, T.; Burgert, C.W.; Hengge, A.C.; Raushel, F.M. Transition State Analysis of the Reaction Catalyzed by the Phosphotriesterase from Sphingobium sp. TCM1 (2019), Biochemistry, 58, 1246-1259 .
[Zuo 2015] Zuo, Z.; Gong, T.; Che, Y.; Liu, R.; Xu, P.; Jiang, H.; Qiao, C.; Song, C.; Yang, C. Engineering Pseudomonas putida KT2440 for simultaneous degradation of organophosphates and pyrethroids and its application in bioremediation of soil (2015), Biodegradation, 26, 223-233 .
[Nakayama 2016] Nakayama, K.; Ohmori, T.; Ishikawa, S.; Iwata, N.; Seto, Y.; Kawahara, K. Expression of recombinant organophosphorus hydrolase in the original producer of the enzyme, Sphingobium fuliginis ATCC 27551 (2016), Biosci. Biotechnol. Biochem., 80, 1024-1026 .
[Falahati-Pour 2016] Falahati-Pour, S.K.; Lotfi, A.S.; Ahmadian, G.; Baghizadeh, A.; Behroozi, R.; Haghighi, F. High-level extracellular secretion of organophosphorous hydrolase of Flavobacterium sp. in Escherichia coli BL21(DE3)pLysS (2016), Biotechnol. Appl. Biochem., 63, 870-876 .
[Del Giudice 2016] Del Giudice, I.; Coppolecchia, R.; Merone, L.; Porzio, E.; Carusone, T.M.; Mandrich, L.; Worek, F.; Manco, G. An efficient thermostable organophosphate hydrolase and its application in pesticide decontamination (2016), Biotechnol. Bioeng., 113, 724-734 .
[Ashani 2016] Ashani, Y.; Leader, H.; Aggarwal, N.; Silman, I.; Worek, F.; Sussman, J.L.; Goldsmith, M. Invitro evaluation of the catalytic activity of paraoxonases and phosphotriesterases predicts the enzyme circulatory levels required for invivo protection against organophosphate intoxications (2016), Chem. Biol. Interact., 259, 252-256 .
[Ponce-Ruiz 2017] Ponce-Ruiz, N.; Murillo-Gonzalez, F.E.; Rojas-Garcia, A.E.; Mackness, M.; Bernal-Hernandez, Y.Y.; Barron-Vivanco, B.S.; Gonzalez-Arias, C.A.; Medina-Diaz, I.M. Transcriptional regulation of human paraoxonase 1 by nuclear receptors (2017), Chem. Biol. Interact., 268, 77-84 .
[Le 2015] Le, Q.A.; Chang, R.; Kim, Y.H. Rational design of paraoxonase 1 (PON1) for the efficient hydrolysis of organophosphates (2015), Chem. Commun. (Camb.), 51, 14536-14539 .
[Millenson 2017] Millenson, M.E.; Braun, J.M.; Calafat, A.M.; Barr, D.B.; Huang, Y.T.; Chen, A.; Lanphear, B.P.; Yolton, K. Urinary organophosphate insecticide metabolite concentrations during pregnancy and childrens interpersonal, communication, repetitive, and stereotypic behaviors at 8 years of age the home study (2017), Environ. Res., 157, 9-16 .
[Gudla 2019] Gudla, R.; Konduru, G.V.; Adimurty, N.H.; Siddavattam, D. Organophosphate hydrolase interacts with Ton components and is targeted to the membrane only in the presence of the ExbB/ExbD complex (2019), FEBS Lett., 593, 581-593 .
[Santillan 2016a] Santillan, J.Y.; Dettorre, L.A.; Lewkowicz, E.S.; Iribarren, A.M. New and highly active microbial phosphotriesterase sources (2016), FEMS Microbiol. Lett., 363, fnw276.
[Blaha-Nelson 2017] Blaha-Nelson, D.; Krueger, D.M.; Szeler, K.; Ben-David, M.; Kamerlin, S.C. Active site hydrophobicity and the convergent evolution of paraoxonase activity in structurally divergent enzymes the case of serum paraoxonase 1 (2017), J. Am. Chem. Soc., 139, 1155-1167 .
[Parthasarathy 2016] Parthasarathy, S.; Parapatla, H.; Nandavaram, A.; Palmer, T.; Siddavattam, D. Organophosphate hydrolase is a lipoprotein and interacts with Pi-specific transport system to facilitate growth of Brevundimonas diminuta using OP insecticide as source of Phosphate (2016), J. Biol. Chem., 291, 7774-7785 .
[Farnoosh 2016] Farnoosh, G.; Khajeh, K.; Latifi, A.M.; Aghamollaei, H. Engineering and introduction of de novo disulphide bridges in organophosphorus hydrolase enzyme for thermostability improvement (2016), J. Biosci., 41, 577-588 .
[Zhang 2018a] Zhang, H.; Yang, L.; Ma, Y.Y.; Zhu, C.; Lin, S.; Liao, R.Z. Theoretical studies on catalysis mechanisms of serum paraoxonase 1 and phosphotriesterase diisopropyl fluorophosphatase suggest the alteration of substrate preference from paraoxonase to DFP (2018), Molecules, 23, 1660.
[Aggarwal 2016] Aggarwal, G.; Prajapati, R.; Tripathy, R.K.; Bajaj, P.; Iyengar, A.R.; Sangamwar, A.T.; Pande, A.H. Toward understanding the catalytic mechanism of human paraoxonase 1 site-specific mutagenesis at position 192 (2016), PLoS ONE, 11, e0147999 .
[Bajaj 2015] Bajaj, P.; Tripathy, R.K.; Aggarwal, G.; Pande, A.H. Expression and purification of biologically active recombinant human paraoxonase 1 from inclusion bodies of Escherichia coli (2015), Protein Expr. Purif., 115, 95-101 .
[Yun 2017] Yun, H.; Yu, J.; Kim, S.; Lee, N.; Lee, J.; Lee, S.; Kim, N.D.; Yu, C.; Rho, J. Expression and purification of biologically active recombinant human paraoxonase 1 from a Drosophila S2 stable cell line (2017), Protein Expr. Purif., 131, 34-41 .
[Jacquet 2017] Jacquet, P.; Hiblot, J.; Daude, D.; Bergonzi, C.; Gotthard, G.; Armstrong, N.; Chabriere, E.; Elias, M. Rational engineering of a native hyperthermostable lactonase into a broad spectrum phosphotriesterase (2017), Sci. Rep., 7, 16745 .
[Santillan 2016b] Santillan, J.Y.; Dettorre, L.A.; Lewkowicz, E.S.; Iribarren, A.M. New and highly active microbial phosphotriesterase sources (2016), FEMS Microbiol. Lett., 363, fnw276 .
[Zhang 2018b] Zhang, H.; Yang, L.; Ma, Y.Y.; Zhu, C.; Lin, S.; Liao, R.Z. Theoretical studies on catalysis mechanisms of serum paraoxonase 1 and phosphotriesterase diisopropyl fluorophosphatase suggest the alteration of substrate preference from paraoxonase to DFP (2018), Molecules, 23, E1660 .